Pathogenesis of aspirin‐exacerbated respiratory disease (AERD)
Aspirin‐exacerbated respiratory disease: A review. Christine Dominas, et al. Laryngoscope Investig Otolaryngol. 2020 Jun;5(3):360-367. PMC7314471, FIGURE 1

Pathogenesis of aspirin‐exacerbated respiratory disease (AERD). In normal patients, arachidonic acid is broken down into cyclooxygenase (COX)‐1 and COX‐2, which are inhibited by nonsteroidal anti‐inflammatory drugs (NSAIDS). However in AERD patients, this pathway is shunted towards the 5‐lipoxygenase (5‐LO) pathway, causing an increase in production of inflammatory CysLTs
